Pathway figure: Transposon mutagenesis identifies genes driving hepatocellular carcinoma in a chronic hepatitis B mouse model
Paper: Transposon mutagenesis identifies genes driving hepatocellular carcinoma in a chronic hepatitis B mouse model. Emilie A. Bard-Chapeau, et al. Nat Genet. ;46(1):24-32. PMC4131144, F5
Text mining of the figure suggests these Homo sapiens genes: NDUFA13, HK2, PGD, PRPS2, PFKFB1, GPD2, ACACA, LDHA, ACAT1, ACLY, PDK1, PDK2, ME1, ACO1, ACO2, MDH1, IDH1, IDH2, GLUD1, GLUD2, FH, OGDH, SDHA
Text mining of the figure suggests these Mus musculus genes: Hk2, Pgd, Prps2, Pfkfb1, Gpd2, Acaca, Ldha, Acat1, Acly, Pdk1, Pdk2, Pcx, Me1, Aco1, Aco2, Cat2, Mdh1, Idh1, Idh2, Glud1, fh, Ogdh, Sdha

Caption: To understand the metabolic pathways disrupted in HCC at the genetic, mRNA, and metabolite levels, we used data from the Liver-SB/HBV screen (), human expression data, and metabolomic results (). Metabolites are written with larger font size, and genes with smaller font size. Red or green fonts mean the gene expression or metabolite amount is increased or decreased, respectively, in HCC tissue versus adjacent non-tumor tissue. CIS genes listed in are labeled with *. This map focuses on glycolysis, TCA cycle, glutaminolysis, and the pentose phosphate (PP) pathway. Despite the increased glucose uptake (Glut1/2) and consumption, the tumor cells predominantly expressed the pyruvate kinase M2 isoform (Pkm2), which converts phosphoenolpyruvate (PEP) to pyruvate less efficiently than Pkm1 . This promotes the accumulation and shuttling of glycolytic intermediates such as glucose-6-phosphate (G6P), fructose-6-phosphate (F6P), and fructose-1,6-biphosphate 2 (FBP) to the pentose phosphate (PP) pathway and macromolecular synthesis. Thus, this termination of the glycolysis metabolic pathway together with dysregulation of Pcx and Pdk1/2, would prevent pyruvate from entering the TCA cycle. This would also lead to a truncated TCA cycle and insufficient glucose-dependent citrate production. However, most of the TCA cycle genes (Idh1/2, Sdha, Fh, Odgh) and corresponding intermediates are up-regulated in tumor cells, except for the down-regulation of the aconitase gene family (Aco1/2), suggesting the TCA cycle is at least partially activated. Our results imply an activation of glutaminolysis (Cat2, Gls, Glud1/2) converting glutamine to α-ketoglutarate to replenish TCA cycle intermediates. Effective maintenance of citrate synthesis is possible through reductive carboxylation of glutamine-derived α-ketoglutarate by Idh1/2. These adaptations around glycolysis and the TCA cycle could allow rapid generation of both ATP for bioenergetics and important metabolites for biosynthesis. In addition, the breakdown of citrate by Acly could constitute a primary source of acetyl-CoA for fatty acid and lipid synthesis. Moreover, up-regulation of Ldha, could convert glutamine-derived pyruvate to lactate that is excreted by Mct4 transporter outside the cells.
